Ku70:Ku80 complex
Organism: Saccharomyces cerevisiae S288C
Complex Portal accession: CPX-1732
Also called: KU complex; YKU70/80 complex; Ku70-Ku80 complex
Assembly: Heterodimer

Single-stranded DNA-dependent 3-prime to 5-prime ATP-dependent helicase complex which binds preferentially to fork-like ends of double-stranded DNA in a cell cycle-dependent manner. Required for non-homologous end joining DNA double stranded break repair. Binds to naturally occurring chromosomal ends, and therefore provides chromosomal end protection. Appears to have a role in recruitment of telomerase and CDC13 to the telomere and the subsequent telomere elongation. Required also for telomere recombination to repair telomeric ends in the absence of telomerase.

Properties: Forms a dyad-symmetrical molecule with a preformed ring that encircles duplex DNA. The binding site can cradle two full turns of DNA while encircling only the central 3-4 base pairs. A broken DNA end is able to thread through the channel formed by the complex, whilst unbroken DNA cannot bind in this manner, ensuring exquisitely specific DSB recognition.

Gene Ontology: Ku70:Ku80 complex (GO:0043564); telomerase RNA binding (GO:0070034); telomere maintenance (GO:0000723); recombinational repair (GO:0000725); double-strand break repair via nonhomologous end joining (GO:0006303); telomeric DNA binding (GO:0042162); damaged DNA binding (GO:0003684); DNA helicase activity (GO:0003678); ATP binding (GO:0005524)

Components:
- YKU70 (ATP-dependent DNA helicase II subunit 1, UniProt P32807), 1 copy
- YKU80 (ATP-dependent DNA helicase II subunit 2, UniProt Q04437), 1 copy

PDB structures: 5y58
Evidence: physical interaction evidence used in manual assertion (ECO:0000353); intact:EBI-787093